Interferon (IFN) signaling enhancement by the inhibition of the Wnt pathway through miR-34
MicroRNA Involvement in Signaling Pathways During Viral Infection. Madalina Gabriela Barbu, et al. Front Cell Dev Biol. 2020;8:143. PMC7075948, F1

Interferon (IFN) signaling enhancement by the inhibition of the Wnt pathway through miR-34. TANK-binding kinase 1 (TBK1) phosphorylation is firstly induced by the activation of the innate immunity in response to a viral infection (a). This is followed by the phosphorylation or homodimerization of the interferon regulatory factor 3 (IRF3) (b), which is subsequently translocated into the nucleus. Here, it stimulates the production of type I IFNs and interferon stimulated genes (ISGs) (c). At the same time, the viral infection or dsRNA treatments also activate the Wnt signaling pathway (d), which in turn leads to the inhibition of the Glycogen synthase kinase 3 beta (GS3Kβ) phosphorylation (e). This event suppresses the IFN pathway by interacting with TBK1 (f). This model shows that the Wnt signaling pathway has the ability to modulate the innate inflammatory response. By acting as an inhibitor of the Wnt pathway, miR-34 could enhance type I IFN signaling, therefore leading to a cellular antiviral status (g; ).

Automatic matches of the figure's words to Homo sapiens gene names (unchecked): GSK3B, TBK1, IRF3
